Reaction: (2S)-2-methylbutanoyl-CoA + carboxyacetyl-[acyl-carrier protein] = CO2 + (4S)-4-methyl-3-oxohexanoyl-[ACP] + CoA
Not balanced or not checked.

The same reaction in each source database:
- Rhea: (2S)-2-methylbutanoyl-CoA + malonyl-[ACP] + H(+) = (4S)-4-methyl-3-oxohexanoyl-[ACP] + CO2 + CoA

Names: branched-chain beta-ketoacyl-[acyl-carrier-protein] synthase
EC numbers: 2.3.1.300 (branched-chain beta-ketoacyl-[acyl-carrier-protein] synthase)
Source identifiers: Rhea 42276
MetaNetX MNXR168149
